A compound

Properties
* Formula: C20H18O8
* Exact mass: 386.1002
* Mol weight: 386.35

Reactions
* this compound + NADP+ <=> 1'-Hydroxyversicolorone + NADPH + H+ (R09756, EC 1.1.1.353)
* this compound + NADPH + H+ + Oxygen <=> Versiconol acetate + NADP+ + H2O (R10478)

Pathways
* Aflatoxin biosynthesis (map00254)
* Biosynthesis of secondary metabolites (map01110)

The compound described above: Versicolorone
KEGG compound C20504

Cross-references
* PubChem: 172232253
